Transport, Outer Membrane in Escherichia coli C
Subsystem of iEC1344_C, a genome-scale metabolic model of Escherichia coli C. It holds 46 reactions and 24 genes.
The model file names no subsystems; reactions are grouped by the subsystem or pathway that their identifiers have in BiGG, VMH, KEGG or MetaCyc, so a group may be only a fragment of its pathway.

1. 1,4-alpha-D-glucan transport via diffusion (extracellular to periplasm) irreversible (14GLUCANtexi), EC 2.4.1.161
   1,4-alpha-D-glucan [extracellular space] -> 1,4-alpha-D-glucan [periplasm]
   Genes: LamB [locus_4366]

2. N-acetylneuraminate transport via diffusion (extracellular to periplasm) (ACNAMtex)
   N-Acetylneuraminate [extracellular space] <-> N-Acetylneuraminate [periplasm]
   Genes: Deleted [deleted] or OmpF [locus_274] or OmpC [locus_1413]

3. Adenosine transport via diffusion (extracellular to periplasm) (ADNtex)
   Adenosine [extracellular space] <-> Adenosine [periplasm]
   Genes: Tsx [locus_2230]

4. Adenosylcobalimin transport via ton system (extermal) (ADOCBLtonex)
   Adenosylcobalamin [extracellular space] + H+ [periplasm] -> Adenosylcobalamin [periplasm] + H+ [cytosol]
   Genes: BtuB [locus_2102] and (TonB [locus_3523] and ExbD [locus_1001] and ExbB [locus_1002])

5. Cobinamide transport via ton system (extermal) (CBItonex)
   Cobinamide [extracellular space] + H+ [periplasm] -> Cobinamide [periplasm] + H+ [cytosol]
   Genes: BtuB [locus_2102] and (TonB [locus_3523] and ExbD [locus_1001] and ExbB [locus_1002])

6. Cob(1)alamin transport via ton system (extermal) (CBL1tonex)
   Cob(I)alamin [extracellular space] + H+ [periplasm] -> Cob(I)alamin [periplasm] + H+ [cytosol]
   Genes: BtuB [locus_2102] and (TonB [locus_3523] and ExbD [locus_1001] and ExbB [locus_1002])

7. Chloramphenicol transport via TolC system (CMtpp)
   Chloramphenicol [periplasm] + H+ [periplasm] -> Chloramphenicol [extracellular space] + H+ [cytosol]
   Genes: (AcrA [locus_2287] and AcrB [locus_2286] and TolC [locus_1028]) or (AcrA [locus_2287] and AcrD [locus_1459] and TolC [locus_1028])

8. Coprogen transport via ton system (extracellular) (CPGNtonex)
   Coprogen [extracellular space] + H+ [periplasm] -> Coprogen [periplasm] + H+ [cytosol]
   Genes: FhuE [locus_1204] and (TonB [locus_3523] and ExbD [locus_1001] and ExbB [locus_1002])

9. Deoxyadenosine transport via diffusion (extracellular to periplasm) (DADNtex)
   Deoxyadenosine [extracellular space] <-> Deoxyadenosine [periplasm]
   Genes: Tsx [locus_2230]

10. Aerobactin secretion (to extracellular) (ARBTNtex)
   Aerobactin minus Fe3 [periplasm] + H+ [periplasm] -> Aerobactin minus Fe3 [extracellular space] + H+ [cytosol]

11. Copper transport out via proton antiport (CUt3)
   Cu+ [cytosol] + H+ [extracellular space] -> Cu+ [extracellular space] + H+ [cytosol]
   Genes: CusC [locus_4279] and CusF [locus_4280] and CusB [locus_4281] and CusA [locus_4282]

12. Aerobactin transport via ton system (extracellular) (ARBTNtonex)
   Aerobactin [extracellular space] + H+ [periplasm] -> Aerobactin [periplasm] + H+ [cytosol]

13. Deoxycytidine transport via diffusion (extracellular to periplasm) (DCYTtex)
   Deoxycytidine [extracellular space] <-> Deoxycytidine [periplasm]
   Genes: Tsx [locus_2230]

14. Fatty acid (dodecanoate) transport via facilitated irreversible diffusion (extracellular to periplasm) (DDCAtexi)
   Dodecanoate (n-C12:0) [extracellular space] -> Dodecanoate (n-C12:0) [periplasm]
   Genes: FadL [locus_1280]

15. Doxorubicin transport via TolC system (DOXRBCNtpp)
   Doxorubicin [periplasm] + H+ [periplasm] -> Doxorubicin [extracellular space] + H+ [cytosol]
   Genes: (AcrA [locus_2287] and AcrB [locus_2286] and TolC [locus_1028]) or (AcrA [locus_2287] and AcrD [locus_1459] and TolC [locus_1028])

16. Deoxyuridine transport via diffusion (extracellular to periplasm) (DURItex)
   Deoxyuridine [extracellular space] <-> Deoxyuridine [periplasm]
   Genes: Tsx [locus_2230]

17. Ferroxamine transport via ton system (extracellular) (FEOXAMtonex)
   Generic ferrioxamine-Fe-III [extracellular space] + H+ [periplasm] -> Generic ferrioxamine-Fe-III [periplasm] + H+ [cytosol]
   Genes: FhuA [locus_709] and (TonB [locus_3523] and ExbD [locus_1001] and ExbB [locus_1002])

18. Ferric-dicitrate transport via ton system (extracellular) (FE3DCITtonex)
   Fe(III)dicitrate [extracellular space] + H+ [periplasm] -> Fe(III)dicitrate [periplasm] + H+ [cytosol]
   Genes: FecA [locus_4021] and (TonB [locus_3523] and ExbD [locus_1001] and ExbB [locus_1002])

19. Ferric 2,3-dihydroxybenzoylserine transport via ton system (extracellular) (FE3DHBZStonex)
   Ferric 2,3-dihydroxybenzoylserine [extracellular space] + H+ [periplasm] -> Ferric 2,3-dihydroxybenzoylserine [periplasm] + H+ [cytosol]
   Genes: (Fiu [locus_116] and (TonB [locus_3523] and ExbD [locus_1001] and ExbB [locus_1002])) or (CirA [locus_3270] and (TonB [locus_3523] and ExbD [locus_1001] and ExbB [locus_1002]))

20. Fe(III)hydroxamine transport via ton system (extracellular) (FE3HOXtonex)
   Fe(III)hydroxamate [extracellular space] + H+ [periplasm] -> Fe(III)hydroxamate [periplasm] + H+ [cytosol]
   Genes: FhuA [locus_709] and (TonB [locus_3523] and ExbD [locus_1001] and ExbB [locus_1002])

21. Ferrichrome transport via ton system (extracellular) (FECRMtonex)
   Ferrichrome [extracellular space] + H+ [periplasm] -> Ferrichrome [periplasm] + H+ [cytosol]
   Genes: FhuA [locus_709] and (TonB [locus_3523] and ExbD [locus_1001] and ExbB [locus_1002])

22. Fe-enterobactin transport via ton system (extracellular) (FEENTERtonex)
   Fe-enterobactin [extracellular space] + H+ [periplasm] -> Fe-enterobactin [periplasm] + H+ [cytosol]
   Genes: FepA [locus_4141] and (TonB [locus_3523] and ExbD [locus_1001] and ExbB [locus_1002])

23. Fusidic acid transport via TolC system (FUSAtpp)
   Fusidic acid [periplasm] + H+ [periplasm] -> Fusidic acid [extracellular space] + H+ [cytosol]
   Genes: (AcrA [locus_2287] and AcrB [locus_2286] and TolC [locus_1028]) or (AcrA [locus_2287] and AcrD [locus_1459] and TolC [locus_1028])

24. Glucose transport via diffusion (extracellular to periplasm) (GLCtex_copy2)
   D-Glucose [extracellular space] -> D-Glucose [periplasm]
   Genes: LamB [locus_4366]

25. Guanine transport via diffusion (extracellular to periplasm) (GUAtex)
   Guanine [extracellular space] <-> Guanine [periplasm]
   Genes: Tsx [locus_2230]

26. Hexadecanoate transport via facilitated irreversible diffusion (extracellular to periplasm) (HDCAtexi)
   Hexadecanoate (n-C16:0) [extracellular space] -> Hexadecanoate (n-C16:0) [periplasm]
   Genes: FadL [locus_1280]

27. Hexadecenoate transport via facilitated irreversible diffusion (extracellular to periplasm) (HDCEAtexi)
   Hexadecenoate (n-C16:1) [extracellular space] -> Hexadecenoate (n-C16:1) [periplasm]
   Genes: FadL [locus_1280]

28. Inosine transport via diffusion (extracellular to periplasm) (INStex)
   Inosine [extracellular space] <-> Inosine [periplasm]
   Genes: Tsx [locus_2230]

29. Maltohexaose transport via diffusion (extracellular to periplasm) irreversible (MALTHXtexi)
   Maltohexaose [extracellular space] -> Maltohexaose [periplasm]
   Genes: LamB [locus_4366]

30. MaltopentaoseMaltotriose transport via diffusion (extracellular to periplasm) irreversible (MALTPTtexi)
   Maltopentaose [extracellular space] -> Maltopentaose [periplasm]
   Genes: LamB [locus_4366]

31. Maltotriose transport via diffusion (extracellular to periplasm) irreversible (MALTTRtexi)
   Maltotriose [extracellular space] -> Maltotriose [periplasm]
   Genes: LamB [locus_4366]

32. MaltotetraoseMaltotriose transport via diffusion (extracellular to periplasm) irreversible (MALTTTRtexi)
   Maltotetraose [extracellular space] -> Maltotetraose [periplasm]
   Genes: LamB [locus_4366]

33. MaltoseMaltotriose transport via diffusion (extracellular to periplasm) irreversible (MALTtexi)
   Maltose [extracellular space] -> Maltose [periplasm]
   Genes: LamB [locus_4366]

34. Minocycline transport via TolC system (MINCYCtpp)
   H+ [periplasm] + Minocycline [periplasm] -> H+ [cytosol] + Minocycline [extracellular space]
   Genes: (AcrA [locus_2287] and AcrB [locus_2286] and TolC [locus_1028]) or (AcrA [locus_2287] and AcrD [locus_1459] and TolC [locus_1028])

35. Myo-inositol phosphate transport via diffusion (extracellular to periplasm) (MINOHPtexi)
   Myo-Inositol hexakisphosphate [extracellular space] -> Myo-Inositol hexakisphosphate [periplasm]

36. Octadecanoate transport via facilitated irreversible diffusion (extracellular to periplasm) (OCDCAtexi)
   Octadecanoate (n-C18:0) [extracellular space] -> Octadecanoate (n-C18:0) [periplasm]
   Genes: FadL [locus_1280]

37. Octadecenoate (n-C18:1) transport via facilitated irreversible diffusion (extracellular to periplasm) (OCDCEAtexi)
   Octadecenoate (n-C18:1) [extracellular space] -> Octadecenoate (n-C18:1) [periplasm]
   Genes: FadL [locus_1280]

38. Protoheme transport irreversible out via diffusion (periplasm to extracellular) (PHEMEtiex)
   Protoheme [periplasm] -> Protoheme [extracellular space]

39. Tetradecanoate transport via facilitated irreversible diffusion (extracellular to periplasm) (TTDCAtexi)
   Tetradecanoate (n-C14:0) [extracellular space] -> Tetradecanoate (n-C14:0) [periplasm]
   Genes: FadL [locus_1280]

40. Tetradecenoate transport via facilitated irreversible diffusion (extracellular to periplasm) (TTDCEAtexi)
   Tetradecenoate (n-C14:1) [extracellular space] -> Tetradecenoate (n-C14:1) [periplasm]
   Genes: FadL [locus_1280]

41. Tetracycline transport via TolC system (TTRCYCtpp)
   H+ [periplasm] + Tetracycline [periplasm] -> H+ [cytosol] + Tetracycline [extracellular space]
   Genes: (AcrA [locus_2287] and AcrB [locus_2286] and TolC [locus_1028]) or (AcrA [locus_2287] and AcrD [locus_1459] and TolC [locus_1028])

42. Uridine transport via diffusion (extracellular to periplasm) (URItex)
   Uridine [extracellular space] <-> Uridine [periplasm]
   Genes: Tsx [locus_2230]

43. Novobiocin transport via diffusion (extracellular to periplasm) (NOVBCNtex)
   Novobiocin [extracellular space] <-> Novobiocin [periplasm]
   Genes: none (spontaneous)

44. Novobiocin transport via TolC system (NOVBCNtpp)
   H+ [periplasm] + Novobiocin [periplasm] -> H+ [cytosol] + Novobiocin [extracellular space]
   Genes: (AcrA [locus_2287] and AcrB [locus_2286] and TolC [locus_1028]) or (AcrA [locus_2287] and AcrD [locus_1459] and TolC [locus_1028])

45. Rifampin transport via diffusion (extracellular to periplasm) (RFAMPtex)
   Rifampin [extracellular space] <-> Rifampin [periplasm]
   Genes: none (spontaneous)

46. Rifampin transport via TolC system (RFAMPtpp)
   H+ [periplasm] + Rifampin [periplasm] -> H+ [cytosol] + Rifampin [extracellular space]
   Genes: (AcrA [locus_2287] and AcrB [locus_2286] and TolC [locus_1028]) or (AcrA [locus_2287] and AcrD [locus_1459] and TolC [locus_1028])

Genes: LamB, Deleted, OmpF, OmpC, Tsx, BtuB, TonB, ExbD, ExbB, AcrA, AcrB, TolC, AcrD, FhuE, CusC, CusF, CusB, CusA, FadL, FhuA, FecA, Fiu, CirA, FepA